Caption: Proposed role of apoE isoform-specific effects on the cerebrovascular system via regulation of CypA-NF-κB-MMP9 pathway and Aβ clearance. A. Astrocyte (A) secreted apoE2 and apoE3 interacts with LRP1 on pericytes and suppresses the proinflammatory CypA-NF-κB-MMP9 pathway which maintains blood-brain barrier (BBB) integrity. Additionally, apoE2 and apoE3 interact with LRP1 in the endothelial cells to mediate Aβ clearance from brain to blood. B. Astrocyte secreted apoE4 interacts weakly with LRP1 in pericytes (P) and endothelial cells (E) and its binding to LRP1 on vascular cells is barely detectable. In pericytes, this weak interaction results in increased intracellular CypA which activates the proinflammatory NF-κB-MMP9 pathway leading to BBB disruption and accumulation of neurotoxic blood-derived molecules in brain causing neuronal injury. In endothelial cells, the weak interaction between apoE4 and LRP1 fails to efficiently remove Aβ from brain contributing to Aβ accumulation and Aβ-mediated neuronal injury.
Paper: Cerebrovascular Effects of Apolipoprotein E: Implications for Alzheimer’s disease. Berislav V. Zlokovic. JAMA Neurol. ;70(4):440-444. PMC4414030, F3
Pathway figure: Proposed role of apoE isoform-specific effects on the cerebrovascular system via regulation of CypA-NFKB-MMP9 pathway and AB clearance
